KEL3 (SGD:S000006184)
GO-CAM causal activity model. Organism: Saccharomyces cerevisiae S288C.

Annotated activities:
- KEL3 has no recorded molecular function [no data found: GO_REF:0000015]
- KEL3 has no recorded biological process [no data found: GO_REF:0000015]
Other statements:
- KEL3 (located in cytoplasm) [high throughput direct assay: PMID 14562095]